MNXR109069: S-adenosyl-L-methionine:(RS)-1-benzyl-1,2,3,4-tetrahydroisoquinolie N- methyltransferase

Reaction: S-adenosyl-L-homocysteine (MNXM1102167) + H(+) (MNXM1) + N-methyl-(RS)-1-benzyl-1,2,3,4-tetrahydroisoquinoline (MNXM4229) = S-adenosyl-L-methionine (MNXM1363767) + (RS)-1-benzyl-1,2,3,4-tetrahydroisoquinoline (MNXM4228)
Mass and charge balanced.
EC numbers: 2.1.1.115 ((RS)-1-benzyl-1,2,3,4-tetrahydroisoquinoline N-methyltransferase)

The same reaction in each source database:
- KEGG R04713 (S-adenosyl-L-methionine:(RS)-1-benzyl-1,2,3,4-tetrahydroisoquinolie N- methyltransferase): S-Adenosyl-L-methionine + (R,S)-Tetrahydrobenzylisoquinoline <=> S-Adenosyl-L-homocysteine + N-Methyl-(R,S)-tetrahydrobenzylisoquinoline + H+
- MetaCyc 2.1.1.115-RXN: S-adenosyl-L-methionine + (R,S)-tetrahydrobenzylisoquinoline => H+ + S-adenosyl-L-homocysteine + N-methyl-(R,S)-tetrahydrobenzylisoquinoline
- Rhea 13005: (RS)-1-benzyl-1,2,3,4-tetrahydroisoquinoline + S-adenosyl-L-methionine = N-methyl-(RS)-1-benzyl-1,2,3,4-tetrahydroisoquinoline + S-adenosyl-L-homocysteine + H(+)
- ModelSEED rxn03226 (S-Adenosyl-L-methionine:(RS)-1-benzyl-1,2,3,4-tetrahydroisoquinolie N- methyltransferase; (RS)-1-benzyl-1,2,3,4-tetrahydroisoquinoline N-methyltransferase; N- methyltransferase; R04713; S-Adenosyl-L-methionine:(RS)-1-benzyl-1,2,3,4-tetrahydroisoquinolie; S-adenosyl-L-methionine:(RS)-1-benzyl-1,2,3,4-tetrahydroisoquinoline N-methyltransferase; norreticuline N-methyltransferase): S-Adenosyl-L-methionine + (R,S)-Tetrahydrobenzylisoquinoline = S-Adenosyl-homocysteine + H+ + N-Methyl-(R,S)-tetrahydrobenzylisoquinoline
